FTLP3 (Homo sapiens): relations recorded in Comparative Toxicogenomics Database

FTLP3 is affected by methylparaben [PMID 31745603].